formate oxidation to CO2

1 reaction in ModelSEED biochemistry, ordered through shared intermediates.

1. Formate:NAD+ oxidoreductase (rxn00371): NAD + Formate <=> NADH + CO2. EC 1.17.1.9, 1.2.1.2

Classes: Oxalate Degradation; Chemoautotrophic Energy Metabolism; Purine Nucleotide Degradation; Nucleoside and Nucleotide Degradation; C1 Compound Utilization and Assimilation; ; Carboxylate Degradation; Generation of Precursor Metabolite and Energy; Degradation/Utilization/Assimilation

Contained in: oxalate degradation VI; oxalate degradation III; superpathway of C1 compounds oxidation to CO2; purine nucleobases degradation I (anaerobic); purine nucleobases degradation II (anaerobic)